Organism: Bos taurus
Type: enzyme
General function: Cell wall/membrane/envelope biogenesis
Specific function: Accessory subunit of the mitochondrial membrane respiratory chain NADH dehydrogenase (Complex I), that is believed not to be involved in catalysis. Complex I functions in the transfer of electrons from NADH to the respiratory chain. The immediate electron acceptor for the enzyme is believed to be ubiquinone.

Associated metabolites
FAD

Protein: NADH dehydrogenase [ubiquinone] 1 alpha subcomplex subunit 9, mitochondrial (gene NDUFA9, UniProt P34943, BMDBP00881)